Organism: Mus musculus
Source: PhosphoSitePlus regulatory sites

Modified sites with a known effect (2):
- S214 phosphorylation: STYKRRAsRKEREKP | domain PIP5K | function: activity, inhibited | PMID 11087761
- S413 phosphorylation: PSKKRCNsIAALKAT | function: enzymatic activity, inhibited | PMID 23909401

Protein: Pip5k1b (phosphatidylinositol-4-phosphate 5-kinase, type 1 beta)
Protein type: Carbohydrate Metabolism - inositol phosphate; EC 2.7.1.68; Kinase, lipid
UniProt: P70181
